# VEA_000881 regulon

Organism: Vibrio splendidus LGP32
Source: RegPrecise 3
Regulator type: Transcription factor
Size: 1 genes in 1 operons
Method: comparative genomics reconstruction; positions are relative to the first gene's start codon

Regulated operons:
- PF00892. Site: ATCTGTAACCA-(13)-ATCTGTATCTT-(8)-ATCTGTACCCA at -97 (score 15.5). Genes: PF00892 (VS_II1305): Permeases of the drug/metabolite transporter (DMT) superfamily.

Biological process: Metabolite transport
Regulator family: GntR/MocR
Regulator locus tag: VS_II1306
Regulog: VEA_000881 - Vibrionales
